Candidate Drosophila melanogaster genes, from OCR of the figure and alias matching: Pten, Akt, Tsc, foxo, Lkb1, Sirt1
Candidate Homo sapiens genes, from OCR of the figure and alias matching: INSR, IRS1, IRS2, IGF1, PTEN, SIRT1, CRTC1, NAMPT
Candidate Mus musculus genes, from OCR of the figure and alias matching: Insr, Irs1, Irs2, Igf1r, Pten, Sirt1, Crtc1, Nampt

Caption: The central nutrient-sensing metabolic pathways in a cell participate in crosstalk with each other through many nodes. This figure depicts a simplified version of the IIS, mTOR, AMPK, and sirtuin signaling pathways focusing primarily on the pathway components mentioned in this review. The interactions shown here represent post-translational modifications (i.e. protein phosphorylation); gray arrows indicate activation while red lines indicate inhibition. A colored circle around a protein indicates that at least one study - in C. elegans, Drosophila, or mouse - found that manipulating the protein in a single tissue altered lifespan of the organism. (*Note that the intestine of C. elegans is the main metabolic tissue, serving as a proxy for mammalian intestine, fat, and liver.)
Paper: Metabolic Communication and Healthy Aging: Where Do We Focus Our Energy?. Hannah J. Smith, et al. Dev Cell. ;54(2):196-211. PMC8168458, F1
Pathway figure: Crosstalk between metabolic pathways and the tissues in which they are implicated in aging regulation
